BAD-BCL2xL complex
Mus musculus, CORUM

Functions: regulation of programmed cell death; mitochondrial outer membrane
Purification: cross-linking studies
Reference: PMID 12242151

Subunits (2):
- Bad (BCL2-associated agonist of cell death): Bcl2-associated agonist of cell death 
- Bcl2l1 (BCL2-like 1): Bcl-2-like protein 1
